# Ras-related GTP-binding protein D (gene RRAGD, UniProt Q9NQL2, HMDBP08568, locus 6q15-q16); also called Rag D, RagD

Organism: Homo sapiens
EC: 3.6.5.-
Location: Nucleus; Cytoplasm
General function: Involved in GTP binding
Specific function: Has guanine nucleotide-binding activity but lacks intrinsic GTPase activity
Domains: Gtr1_RagA (PF04670)

## Associated metabolites
Guanosine triphosphate; Guanosine diphosphate; Guanosine monophosphate

## Gene Ontology
Component: cell part; nucleus; intracellular membrane-bounded organelle; membrane-bounded organelle; organelle; cytoplasm; intracellular part
Function: purine nucleotide binding; guanyl nucleotide binding; guanyl ribonucleotide binding; gtp binding; nucleotide binding; binding

## References
PMID 14574404, PMID 14702039, PMID 15489334, PMID 17974005, PMID 14660641, PMID 11073942